Organism: Thermotoga sp. (strain RQ2)

Sub-pathway: L-glutamate 5-semialdehyde from L-glutamate
Step 2 of 2: Gamma-glutamyl phosphate reductase, gene proA (TRQ2_0644), UniProt B1L9J9, EC 1.2.1.41
  L-glutamate 5-semialdehyde + phosphate + NADP(+) = L-glutamyl 5-phosphate + NADPH + H(+) [RHEA:19541]
  Location: Cytoplasm
  Function: Catalyzes the NADPH-dependent reduction of L-glutamate 5-phosphate into L-glutamate 5-semialdehyde and phosphate. The product spontaneously undergoes cyclization to form 1-pyrroline-5-carboxylate.
  Evidence for the pathway: by sequence model

Pathway: L-proline biosynthesis (amino-acid biosynthesis) in Thermotoga sp. (strain RQ2).
